S 2366
Homo sapiens, Comparative Toxicogenomics Database, MeSH C040190

Interactions in context:
- F11 protein alternative form affects the metabolism of S 2366 (PMID 6604052)
